Pentose phosphate pathway in Chloroflexus aggregans (strain MD-66 / DSM 9485)

Class: Carbohydrate degradation

Sub-pathway: D-ribose 5-phosphate from D-ribulose 5-phosphate (non-oxidative stage)
Step 1 of 1: Ribose-5-phosphate isomerase A, gene rpiA (Cagg_0308), UniProt B8G2V0, EC 5.3.1.6
  aldehydo-D-ribose 5-phosphate = D-ribulose 5-phosphate [RHEA:14657]
  Evidence for the pathway: by sequence model
